Protein Synthesis: Cysteine
Source: PathBank, through Pathway Commons. Organism: Homo sapiens.
Genes (82): CARS1, FAU, RACK1, RPL10, RPL10A, RPL11, RPL12, RPL13, RPL13A, RPL14, RPL15, RPL17, RPL18, RPL18A, RPL19, RPL21, RPL22, RPL23, RPL23A, RPL24, RPL26, RPL27, RPL27A, RPL28, RPL29, RPL3, RPL30, RPL31, RPL32, RPL34, RPL35, RPL35A, RPL36, RPL36A, RPL37, RPL37A, RPL38, RPL39, RPL4, RPL41, RPL5, RPL6, RPL7, RPL7A, RPL8, RPL9, RPL9P7, RPL9P8, RPLP0, RPLP1, RPLP2, RPS10, RPS11, RPS12, RPS13, RPS14, RPS15, RPS15A, RPS16, RPS17, RPS18, RPS19, RPS2, RPS20, RPS21, RPS23, RPS24, RPS25, RPS26, RPS27, RPS28, RPS29, RPS3, RPS3A, RPS4X, RPS5, RPS6, RPS7, RPS8, RPS9, RPSA, UBA52
Small molecules (2): L-cysteine; adenosine 5'-monophosphate
These relations were computed from reaction records, so a cited paper may support only one of the underlying steps.

Network:
- L-cysteine is consumed under control of CARS1.
- L-cysteine is used to produce adenosine 5'-monophosphate [PMID 911815, 1874447, 1998498, 2176490, 2785919, 3170595 and 23 more].
- CARS1 controls production of adenosine 5'-monophosphate.
- Found in complexes with one another: FAU, RACK1, RPL10, RPL10A, RPL11, RPL12, RPL13, RPL13A, RPL14, RPL15, RPL17, RPL18, RPL18A, RPL19, RPL21, RPL22, RPL23, RPL23A, RPL24, RPL26, RPL27, RPL27A, RPL28, RPL29, RPL3, RPL30, RPL31, RPL32, RPL34, RPL35, RPL35A, RPL36, RPL36A, RPL37, RPL37A, RPL38, RPL39, RPL4, RPL41, RPL5, RPL6, RPL7, RPL7A, RPL8, RPL9, RPLP0, RPLP1, RPLP2, RPS10, RPS11, RPS12, RPS13, RPS14, RPS15, RPS15A, RPS16, RPS17, RPS18, RPS19, RPS2, RPS20, RPS21, RPS23, RPS24, RPS25, RPS26, RPS27, RPS28, RPS29, RPS3, RPS3A, RPS4X, RPS5, RPS6, RPS7, RPS8, RPS9, RPSA, UBA52 [PMID 11960984, 12777385, 14681386, 14681455, 14743216, 15883184 and 7 more].
- Found in complexes with one another: FAU, RACK1, RPL10, RPL10A, RPL11, RPL12, RPL13, RPL13A, RPL14, RPL15, RPL17, RPL18, RPL18A, RPL19, RPL21, RPL22, RPL23, RPL23A, RPL24, RPL26, RPL27, RPL27A, RPL28, RPL29, RPL3, RPL30, RPL31, RPL32, RPL34, RPL35, RPL35A, RPL36, RPL36A, RPL37, RPL37A, RPL38, RPL39, RPL4, RPL41, RPL5, RPL6, RPL7, RPL7A, RPL8, RPL9P7, RPLP0, RPLP1, RPLP2, RPS10, RPS11, RPS12, RPS13, RPS14, RPS15, RPS15A, RPS16, RPS17, RPS18, RPS19, RPS2, RPS20, RPS21, RPS23, RPS24, RPS25, RPS26, RPS27, RPS28, RPS29, RPS3, RPS3A, RPS4X, RPS5, RPS6, RPS7, RPS8, RPS9, RPSA, UBA52 [PMID 12777385, 14681386, 14681455, 25901680, 26684695, 30075139 and 2 more].
- Found in complexes with one another: FAU, RACK1, RPL10, RPL10A, RPL11, RPL12, RPL13, RPL13A, RPL14, RPL15, RPL17, RPL18, RPL18A, RPL19, RPL21, RPL22, RPL23, RPL23A, RPL24, RPL26, RPL27, RPL27A, RPL28, RPL29, RPL3, RPL30, RPL31, RPL32, RPL34, RPL35, RPL35A, RPL36, RPL36A, RPL37, RPL37A, RPL38, RPL39, RPL4, RPL41, RPL5, RPL6, RPL7, RPL7A, RPL8, RPL9P8, RPLP0, RPLP1, RPLP2, RPS10, RPS11, RPS12, RPS13, RPS14, RPS15, RPS15A, RPS16, RPS17, RPS18, RPS19, RPS2, RPS20, RPS21, RPS23, RPS24, RPS25, RPS26, RPS27, RPS28, RPS29, RPS3, RPS3A, RPS4X, RPS5, RPS6, RPS7, RPS8, RPS9, RPSA, UBA52 [PMID 12777385, 14681386, 14681455, 25901680, 26684695, 30075139 and 2 more].